Saturated-Fatty-Acyl-CoA (cpd28168) in ModelSEED biochemistry

formula C25H37N7O17P3RS, charge -4

Synonyms: a 2,3,4-saturated fatty acyl CoA; a long-chain 2,3,4-saturated fatty acyl CoA; a medium-chain 2,3,4-saturated fatty acyl CoA; a short-chain 2,3,4-saturated fatty acyl CoA

MetaCyc Long-Chain-234-Saturated-acyl-CoAs, Medium-Chain-234-Saturated-acyl-CoAs, Saturated-Fatty-Acyl-CoA

Formed in:
- ATP + CoA + CPD66-39 <=> PPi + AMP + Saturated-Fatty-Acyl-CoA (rxn19057, EC 6.2.1.3)
- ATP + CoA + Fatty-Acids <=> PPi + AMP + ACYL-COA + Saturated-Fatty-Acyl-CoA (rxn27677, EC 6.2.1.3)
- ATP + CoA + Fatty-Acids <=> PPi + AMP + Saturated-Fatty-Acyl-CoA (rxn28170, EC 6.2.1.3)
- ATP [inside] + CoA [inside] + H+ [outside] + CPD66-39 [outside] <=> PPi [inside] + AMP [inside] + H+ [inside] + Saturated-Fatty-Acyl-CoA [inside] (rxn43208)
- ATP + CoA + Medium-chain-fatty-acids <=> PPi + AMP + Saturated-Fatty-Acyl-CoA (rxn57066)
- ATP + CoA + Long-Chain-Fatty-Acids <=> PPi + AMP + Saturated-Fatty-Acyl-CoA (rxn58830)
Consumed in:
- Acetate + Saturated-Fatty-Acyl-CoA <=> Acetyl-CoA + Fatty-Acids (rxn19023, EC 2.8.3.8)
- ETF-Oxidized + Saturated-Fatty-Acyl-CoA <=> ETF-Reduced + TRANS-D2-ENOYL-COA (rxn19056, EC 1.3.8.-, 1.3.99.3)
- Acetyl-CoA + Saturated-Fatty-Acyl-CoA <=> CoA + 3-KETOACYL-COA (rxn19961, EC 2.3.1.16)
- O2 + Saturated-Fatty-Acyl-CoA <=> H2O2 + TRANS-D2-ENOYL-COA (rxn21320, EC 1.3.3.6)
- ETF-Oxidized + Saturated-Fatty-Acyl-CoA <=> D2-ENOYL-COA + ETF-Reduced (rxn22088, EC 1.3.8.-, 1.3.99.3)
- H2O + Saturated-Fatty-Acyl-CoA <=> CoA + H+ + CPD66-39 (rxn27290, EC 3.1.2.2)
- NADP + Saturated-Fatty-Acyl-CoA <=> NADPH + H+ + TRANS-D2-ENOYL-COA (rxn27380, EC 1.3.1.38)
- FAD + ACYL-COA + Saturated-Fatty-Acyl-CoA <=> FADH2 + D2-ENOYL-COA (rxn27676, EC 1.3.99.3)
- NADP + ACYL-COA + Saturated-Fatty-Acyl-CoA <=> NADPH + TRANS-D2-ENOYL-COA (rxn29920, EC 1.3.1.38)
- Acetate + Saturated-Fatty-Acyl-CoA <=> Acetyl-CoA + CPD66-39 (rxn41232, EC 2.8.3.8)
- NAD + Saturated-Fatty-Acyl-CoA <=> NADH + H+ + TRANS-D2-ENOYL-COA (rxn44049)
- Propionyl-CoA + Saturated-Fatty-Acyl-CoA <=> CoA + a 2-methyl-3-oxoacyl-CoA (rxn58776)